Schematic illustrating the proposed mechanism by which the PERK pathway modulates autophagy during RACK1‐mediated neuroprotection after TBI
RACK1 promotes autophagy via the PERK signaling pathway to protect against traumatic brain injury in rats. Haibo Ni, et al. CNS Neurosci Ther. 2024 Mar;30(3). PMC10966134, F8

Schematic illustrating the proposed mechanism by which the PERK pathway modulates autophagy during RACK1‐mediated neuroprotection after TBI. TBI upregulates RACK1, which interacts with PERK and activates the PERK/eIF2α/ATF4 signaling pathway, thereby promoting autophagy induction by increasing the transcription of multiple autophagy‐related genes, including LC3, Atg5, and Beclin1. Thus, RACK1 upregulation alleviates neuronal apoptosis after TBI

Possible Homo sapiens genes, matched automatically to the figure's text: EIF2A, ATF4, RACK1, ATG5
